Over-expression of the photoperiod response regulator ZmCCT10 modifies plant architecture, flowering time and inflorescence morphology in maize
Over-expression of the photoperiod response regulator ZmCCT10 modifies plant architecture, flowering time and inflorescence morphology in maize. Elizabeth Stephenson, et al. PLoS One. 2019;14(2):e0203728. PMC6364868, F7

The model is divided into genes expressed in leaves (green background) and those expressed in the shoot apical meristem (yellow background). Genes tested in this study are framed by a blue outline. In the leaves, three pathways are depicted: aging, photoperiod and autonomous. The photoperiod pathway is represented by the module ZmCCT10 (rice Ghd7)—ZmEhd1–ZCN8/7/12/15 (FT-like genes) which is conserved in other short-day monocots, rice and sorghum. ZmCCT10 is likely a repressor of the flowering activator ZmEhd1 gene which is a homolog of rice Ehd1 and sorghum SbEhd1. ZmCCT10 is not expressed under inductive SDs releasing ZmEhd1 from repression and activating the FT-like ZCN8/7/12/15 genes. ZmCCT10 is expressed under non-inductive LDs leading to repression of the FT-like ZCN8/7/12/15genes which occurs directly or indirectly via repression of ZmEhd1. However, the FT-like ZCN14 gene is not repressed by ZmCCT10 and may be placed in the autonomous pathway. In the aging pathway, ZmRap2.7 represses flowering via suppression of ZmEhd1 or ZCN8/7 genes. In the autonomous pathway, ID1 is required for activation of ZCN8/7 and possibly ZmEhd1 or other upstream regulators of ZCN8/7. Once transported to the shoot apical meristem (SAM), the florigenic ZCN8/7proteins interact with DLF1 forming the florigen activation complex (FAC, yellow oval). The florigen-antagonistic protein ZCN2 may compete with ZCN8/7 in the FAC leading to delayed flowering. Expression of DFL1 and ZCN2 is independent of the photoperiod pathway. Formation of the FAC in the SAM induces transcription of the AP1-like MADS box meristem identity genes ZAP1, ZMM4 and ZMM15 marking the onset of inflorescence specification. The ZFL1/2 genes are positioned downstream of the AP1-like genes.
